Organism: Saccharomyces cerevisiae
Source: UbiBrowser, known E3 ligase substrates

Substrates (1):
- MOT1 (DNA-binding ATPase): PMID 22199232

E3 family: RING
E3 ubiquitin ligase: SLX8 (SUMO-targeted ubiquitin ligase complex subunit SLX8)
